MNXR130439: prostaglandin-endoperoxide synthase

Reaction: 3,3'-Dimethoxydipheno-4,4'-quinone (MNXM163179) + H2O (WATER) = 2 guaiacol (MNXM731226) + H2O2 (MNXM732620)
Not balanced or not checked.
Compounds:
- 3,3'-Dimethoxydipheno-4,4'-quinone (MNXM163179; sabiorkM:26434), C14H12O4, charge 0, SMILES COC1=C/C(=C2\C=CC(=O)C(OC)=C2)C=CC1=O
- H2O (WATER; mnx:WATER), H2O, charge 0, SMILES [H]O[H]
- guaiacol (MNXM731226; chebi:28591), C7H8O2, charge 0, SMILES COC1=CC=CC=C1O
- H2O2 (MNXM732620; chebi:16240), H2O2, charge 0, SMILES [H]OO[H]
EC numbers: 1.14.99.1 (prostaglandin-endoperoxide synthase)

The same reaction in each source database:
- SABIO-RK 11354: H2O2 + 2 Guaiacol = H2O + 3,3'-Dimethoxydipheno-4,4'-quinone
